Kif24: innate immunity interactions
Curated in InnateDB. Organism: Mus musculus.

- Complex of 291 interactors (physical association; G3bp1 rna, Mug1 rna, Sepsecs rna, Kif24 rna, Rtn3 rna, Tmem210 rna, Bpifb5 rna, Bcas1 rna, Mamld1 rna, 4933411K16Rik rna, Mfge8 rna, Tead3 rna, Cope rna, P4htm rna, Dnttip1 rna, Rab11fip2 rna, Dnajc10 rna, Src rna, Fbxo28 rna, Fstl4 rna, Mrpl15 rna, Zc3h10 rna, Mob3b rna, Mt4 rna, Bdkrb1 rna, Hmox1 rna, 6030452D12Rik rna, Ubr3 rna, Ikbke rna, Ctnna1 rna, Dcaf7 rna, Kndc1 rna, Camk1g rna, Dcaf5 rna, Hira rna, Ranbp2 rna, Kpnb1 rna, Mink1 rna, BC025446 rna, 1700019G17Rik rna, Ddx17 rna, Taar9 rna, Pgf rna, Mapk8ip2 rna, Rps2 rna, Slc25a4 rna, Chid1 rna, Slc25a1 rna, Pycrl rna, Tmprss3 rna, Gm6460 rna, Draxin rna, Tnxb rna, Fus rna, Rangap1 rna, Stk17b rna, Gtpbp6 rna, Fgfr4 rna, Miox rna, 2310061C15Rik rna, Tnrc6c rna, Nlrc5 rna, Epn1 rna, Dlst rna, Neu1 rna, Asb13 rna, Rere rna, Luc7l2 rna, Srsf1 rna, Ccnc rna, Ebf4 rna, Chd4 rna, Mknk2 rna, Hadh rna, Scarf2 rna, 2310036O22Rik rna, Acsf2 rna, Cxcr4 rna, Ddi2 rna, Mtch2 rna, Zfp692 rna, Ifngr2 rna, March6 rna, Rundc3a rna, Snhg3 rna, Kpna2 rna, Sox15 rna, BC005537 rna, Hdac10 rna, Pcsk7 rna, Npm3 rna, Pfkl rna, Gabarap rna, Serpina10 rna, Ddx51 rna, Sdk2 rna, Csnk1g2 rna, Pi4ka rna, Rnf115 rna, Sumo3 rna, Gnpat rna, Masp2 rna, Tbrg4 rna, Vamp2 rna, Sdf2l1 rna, Alg9 rna, Cth rna, Parvg rna, Tssk5 rna, Sh3rf1 rna, Zranb2 rna, Sec24c rna, Recql5 rna, Psmd6 rna, Parl rna, Rsl24d1 rna, Rnf5 rna, Mdn1 rna, Rab4b rna, Rexo1 rna, Thumpd3 rna, Atp13a2 rna, Pou2af1 rna, Timm23 rna, Chd3 rna, Tmbim6 rna, Ifrd2 rna, Srsf5 rna, Gnas rna, Smg5 rna, Hnrnpab rna, Mal rna, Pex19 rna, Srpr rna, Rnf4 rna, Olfr1163 rna, Traf2 rna, Bap1 rna, Aspa rna, Shisa5 rna, Acaca rna, Ddx50 rna, Olfr684 rna, Rbx1 rna, Coq6 rna, Dtnb rna, Eif4g1 rna, Morc2a rna, Opn5 rna, Anapc2 rna, Lrrc33 rna, Rabggtb rna, Pdia6 rna, Tcf3 rna, Glt8d1 rna, Wdr61 rna, Inhbb rna, Adnp2 rna, Ilf3 rna, Ubp1 rna, Ranbp3 rna, R3hdm1 rna, Mcm7 rna, Xrn2 rna, Hiat1 rna, Mcm4 rna, Pa2g4 rna, P2rx4 rna, Dand5 rna, Slc29a1 rna, Elovl1 rna, Ccna2 rna, Rbm38 rna, Dtymk rna, Appbp2 rna, ORF61 rna, Mef2d rna, Mkrn1 rna, Tkt rna, Ddx49 rna, Dgkz rna, Amy1 rna, Nat10 rna, Ankzf1 rna, Cabin1 rna, Ptp4a2 rna, Lactb2 rna, Pml rna, Imp3 rna, Polr2d rna, Bst2 rna, Emd rna, 2010204K13Rik rna, D4Wsu53e rna, Lrrc71 rna, Rcl1 rna, Arhgap23 rna, Ahcy rna, Bhlhe40 rna, Cyb5r1 rna, Bag3 rna, Ivns1abp rna, Lphn1 rna, Ak2 rna, Spcs3 rna, Tug1 rna, Nedd8 rna, B4galt1 rna, Pitpnm2 rna, 2410001C21Rik rna, Actc1 rna, Rasal1 rna, Rnf123 rna, TDPOZ1 rna, 1300001I01Rik rna, Xrcc6bp1 rna, Rer1 rna, Cyb5b rna, Pcnp rna, Stmn1 rna, Nup62 rna, Gna11 rna, Ncapd2 rna, Dpp7 rna, Vipas39 rna, Arfgap1 rna, Cd72 rna, Mll2 rna, Klhdc2 rna, Mll3 rna, Rmnd1 rna, 2810008D09Rik rna, Wdr77 rna, Slc35c2 rna, Tlk2 rna, Pdcd6 rna, Irf3 rna, Rgl2 rna, Rrnad1 rna, Clk1 rna, BC005624 rna, Zcchc17 rna, Fermt3 rna, Dync1li1 rna, Ing4 rna, Ace rna, Mettl22 rna, Tef rna, Dnaja3 rna, Pafah1b3 rna, Pdcd11 rna, Atp2a1 rna, Sall1 rna, Ctsa rna, Atg4d rna, Rbm6 rna, Slc25a12 rna, Psmb7 rna, Dctn2 rna, Ino80 rna, Chtop rna, Fbxl3 rna, Bmi1 rna, Csnk1d rna, Arl1 rna, Clcn4-2 rna, Tuba3a rna, Oxct1 rna, Trim25 rna, Tbc1d23 rna, Pnp rna, Mbtd1 rna, Trim11 rna, Akt3 rna, Kif1c rna, Prpsap1 rna, Smap2 rna, Larp1 rna, Olfr456 rna, Supt4h1 rna, Spata2 rna, Uhrf1bp1l rna, Sae1 rna). rna immunoprecipitation, B cell, spleen, PMID 23553835
- Ddx58 interacts with Kif24 (physical association; Kif24 rna). rna immunoprecipitation, B cell, spleen, PMID 23553835